fructose-bisphosphate aldolase
EC 4.1.2.13
Class: Lyases > Carbon-carbon lyases > Aldehyde-lyases
Systematic name: D-fructose-1,6-bisphosphate D-glyceraldehyde-3-phosphate-lyase (glycerone-phosphate-forming)
Also called: aldolase; fructose-1,6-bisphosphate triosephosphate-lyase; fructose diphosphate aldolase; diphosphofructose aldolase; fructose 1,6-diphosphate aldolase; ketose 1-phosphate aldolase; phosphofructoaldolase; zymohexase; fructoaldolase; fructose 1-phosphate aldolase; fructose 1-monophosphate aldolase; 1,6-diphosphofructose aldolase; SMALDO; D-fructose-1,6-bisphosphate D-glyceraldehyde-3-phosphate-lyase

Reaction:
* D-fructose 1,6-bisphosphate = glycerone phosphate + D-glyceraldehyde 3-phosphate

Reactions in KEGG:
* Sedoheptulose 1,7-bisphosphate <=> Glycerone phosphate + D-Erythrose 4-phosphate (R01829)
* D-Fructose 1-phosphate <=> Glycerone phosphate + D-Glyceraldehyde (R02568)
* D-Fructose 1,6-bisphosphate <=> Glycerone phosphate + D-Glyceraldehyde 3-phosphate (R01068)
* beta-D-Fructose 1,6-bisphosphate <=> Glycerone phosphate + D-Glyceraldehyde 3-phosphate (R01070)

Substrates:
* D-fructose 1,6-bisphosphate

Products:
* glycerone phosphate; D-glyceraldehyde 3-phosphate

Pathways:
* Glycolysis / Gluconeogenesis (map00010)
* Pentose phosphate pathway (map00030)
* Fructose and mannose metabolism (map00051)
* Methane metabolism (map00680)
* Carbon fixation in photosynthetic organisms (map00710)
* Metabolic pathways (map01100)
* Biosynthesis of secondary metabolites (map01110)
* Microbial metabolism in diverse environments (map01120)

Comment:
* Also acts on (3S,4R)-ketose 1-phosphates. The yeast and bacterial enzymes are zinc proteins. The enzymes increase electron-attraction by the carbonyl group, some (Class I) forming a protonated imine with it, others (Class II), mainly of microbial origin, polarizing it with a metal ion, e.g. zinc.

Orthologs:
* fructose-bisphosphate aldolase, class I (ALDO, K01623): human ALDOA, ALDOB, ALDOC; Arabidopsis PDE345, FBA1, FBA6, FBA8, FBA7, FBA5, FBA2, FBA4
* fructose-bisphosphate aldolase / 6-deoxy-5-ketofructose 1-phosphate synthase (K16305)
* fructose 1,6-bisphosphate aldolase/phosphatase (fbp, K01622)
* fructose-bisphosphate aldolase / 2-amino-3,7-dideoxy-D-threo-hept-6-ulosonate synthase (K16306)
* fructose-bisphosphate aldolase, class II (FBA, fbaA, K01624): budding yeast FBA1; E. coli fbaA
* fructose-bisphosphate aldolase, class I (fbaB, K11645): E. coli fbaB

History:
* EC 4.1.2.13 created 1965, modified 1999 (EC 4.1.2.7 created 1961, incorporated 1972)

References:
* Horecker BL et al. Aldolases. In: Boyer PD (ed). The Enzymes. 3rd ed. Vol. 7. New York: Academic Press; 1972. p. 213-258.
* Alefounder PR et al. Cloning, sequence analysis and over-expression of the gene for the class II fructose 1,6-bisphosphate aldolase of Escherichia coli. Biochem J 257:529-34 (1989) PMID:2649077
